Reaction: D-glucaro-1,4-lactone = H(+) + 5-dehydro-4-deoxy-D-glucarate
Mass and charge balanced.
Compounds:
- D-glucaro-1,4-lactone (MNXM1101866; chebi:85336), C6H7O7, charge -1, SMILES O=C([O-])[C@@H](O)[C@H]1OC(=O)[C@H](O)[C@H]1O
- H(+) (MNXM1; mnx:PROTON), H, charge 1, SMILES [H+]
- 5-dehydro-4-deoxy-D-glucarate (MNXM854; chebi:42819), C6H6O7, charge -2, SMILES O=C([O-])C(=O)C[C@H](O)[C@@H](O)C(=O)[O-]

The same reaction in each source database:
- KEGG: D-Glucaro-1,4-lactone <=> 5-Dehydro-4-deoxy-D-glucarate
- MetaCyc: D-glucaro-1,4-lactone => 5-dehydro-4-deoxy-D-glucarate + H+
- Rhea: D-glucaro-1,4-lactone = 5-dehydro-4-deoxy-D-glucarate + H(+)
- ModelSEED: 1,4-glucarolactone = H+ + 5-Dehydro-4-deoxy-D-glucarate

Names: D-glucaro-1,4-lactone lyase (ring-opening); D-galactarolactone cycloisomerase
EC numbers: 5.5.1.27 (D-galactarolactone cycloisomerase)
Source identifiers: KEGG R11083, MetaCyc RXN-15907, Rhea 45604, ModelSEED rxn42742
MetaNetX MNXR114384
